Fosl2 mouse PMID:31135379
Organism: Mus musculus
Type: Gene Ontology causal activity model

Activities:
1. activity of Fosl2 [PMID 31135379]
   occurs in: macrophage [PMID 31135379]
   is causally upstream of or within lung connective tissue development [PMID 31135379]
2. activity of Fosl2 [PMID 31135379]
   is causally upstream of or within macrophage differentiation [PMID 31135379]
3. activity of Fosl2 [PMID 31135379]
   is causally upstream of or within regulation of myofibroblast differentiation [PMID 31135379]
4. activity of Fosl2 [PMID 31135379]
   is causally upstream of or within gene expression [PMID 31135379]
5. activity of Fosl2 [PMID 31135379]
   is causally upstream of or within response to bleomycin [PMID 31135379]
Other statements:
- Fosl2
- macrophage differentiation
- molecular_function
- regulation of myofibroblast differentiation

Gene products: Fosl2